# GPX8
Organism: Homo sapiens
Identifier: Q8TED1
Protein name: Protein peroxidase GPX8

Regulation collected from pathway and interaction resources:
- Binding partners, no direction known: SFTPC [HINT, HuRI, IntAct; PMID 33961781, 32296183]; VAMP5 [HINT, HuRI; PMID 30833792]

Intercellular roles and location: intracellular, transmembrane, transmembrane predicted